# Coagulation factor IXa complex
Organism: Homo sapiens
Complex Portal accession: CPX-4945
Also called: Blood clotting factor IX complex; Coagulation factor 9 complex; Blood clotting factor 9 complex; Christmas factor complex; Plasma thromboplastin component complex; PTC complex; FIX complex; FIXa complex
Assembly: Heterodimer

Part of the intrinsic blood coagulation pathway (contact activation pathway). When bound to factor VIIIa (CPX-929) forms the intrinsic tenase complex that cleaves Arg-|-Ile bonds of factor X (P00742) by limited proteolysis to form active factor Xa (CPX-6215) in the presence of vitamin K, Ca2+ ions, phospholipids and factor VII (P08709). The coagulation pathway is terminated when fibrinogen is cleaved to fibrin which in turn polymerizes to produce a clot. Its zymogen form is activated by selective cleavage of Arg-|-Ala and Arg-|-Val bonds by limited proteolysis by factor XI (CPX-6205) to form active factor IXa. Factor VIIa-TF complex (CPX-2808) also contributes to its activation. Inhibited by antithrombin (SERPINC1, P01008). Defects in the coagulation pathway lead to hemophilia B or venous thrombosis.

Properties: Calcium binds to the gamma-carboxyglutamic acid (Gla) residues in the Gla domain. Calcium can also bind, with stronger affinity, to another site beyond the Gla domain. Under physiological ion concentrations, Ca2+ is displaced by Mg2+ from some of the gammaglutamate residues in the N-terminal Gla domain. This leads to a subtle conformation change that may affect the interaction with its binding protein. Light chain mutations leading to hemophilia B include Arg134Trp and Arg12Gly.

Gene Ontology: protein-containing complex (GO:0032991); membrane (GO:0016020); zymogen activation (GO:0031638); blood coagulation, intrinsic pathway (GO:0007597)

Components:
- calcium(2+) (CHEBI:29108), 8 copies
- F9 processed chain (Coagulation factor IX, UniProt P00740-PRO_0000027757), 1 copy
- F9 processed chain (Coagulation factor IX, UniProt P00740-PRO_0000027759), 1 copy

Disease: Hemophilia B [MONDO:0010604]: a form of hemophilia characterized by spontaneous or prolonged hemorrhages due to Factor IX deficiency.; Venous thrombosis [HP:0004936]: formation or presence of a blood clot (thrombus) inside a vein, causing the obstruction of blood flow.; Thrombophilia, X-linked, due to factor 9 defect [MONDO:0010432]: a hemostatic disorder characterized by a tendency to thrombosis.
Comment: Also known as "Christmas Factor" after Stephen Christmas, the patient in whom Factor IX disease was first described.
EC: 3.4.21.22
Reactome: R-HSA-5633117, R-HSA-140896
Evidence: biological system reconstruction evidence based on inference from background scientific knowledge used in manual assertion (ECO:0005547)
References: PMID 26707513, PMID 31672340, PMID 2248955, PMID 2040636, PMID 6425296, PMID 8632006, PMID 7606779, PMID 2592373, PMID 12524220